Inositol Phosphate Metabolism in Homo sapiens
Subsystem of iAT_PLT_636, a genome-scale metabolic model of Homo sapiens. It holds 5 reactions and 6 genes.

- H2O + 1D-myo-Inositol 1-phosphate => Myo-Inositol + Phosphate in the cytosol. Myo-inositol 1-phosphatase (EC 3.1.3.25), encoded by IMPA1.
- Myo-Inositol + O2 => D-Glucuronate + H2O + H+ in the cytosol. Myo-Inositol:oxygen oxidoreductase (EC 1.13.99.1), encoded by MIOX.
- H2O + 1D myo Inositol 1 4 5 trisphosphate => 1D-myo-Inositol 1,4-bisphosphate + Phosphate in the cytosol. D-myo-Inositol-1,4,5-trisphosphate 5-phosphohydrolase, encoded by INPP5A or INPP5B or INPP5D.
- H2O + 1D-myo-Inositol 1,4-bisphosphate => 1D-myo-Inositol 4-phosphate + Phosphate in the cytosol. D-myo-Inositol-1,4-bisphosphate 1-phosphohydrolase (EC 3.1.3.57), encoded by INPP1.
- H2O + 1D-myo-Inositol 4-phosphate => Myo-Inositol + Phosphate in the cytosol. 1D-myo-Inositol 4-phosphate phosphohydrolase (EC 3.1.3.25), encoded by IMPA1.

Genes: IMPA1, INPP1, INPP5A, INPP5B, INPP5D, MIOX